Left side:
- (2Z,6Z)-farnesyl diphosphate [2-cis,6-cis-farnesyl diphosphate(3−)]: CHEBI:60374; formula C15H25O7P2, charge -3; SMILES CC(C)=CCC/C(C)=C\CC/C(C)=C\COP(=O)([O-])OP(=O)([O-])[O-]
Right side:
- (-)-alpha-cedrene [cedr-8-ene]: CHEBI:10216; formula C15H24, charge 0; SMILES CC1=CC[C@@]23C[C@@H]1C(C)(C)[C@@H]2CC[C@H]3C
- diphosphate [diphosphate(3−)]: CHEBI:33019; formula HO7P2, charge -3; SMILES O=P([O-])([O-])OP(=O)([O-])O
Reaction SMILES (left to right): CC(C)=CCC/C(C)=C\CC/C(C)=C\COP(=O)([O-])OP(=O)([O-])[O-]>>[H][C@@]12CC[C@@H](C)[C@@]13CC=C(C)[C@H](C3)C2(C)C.O=P([O-])([O-])OP(=O)([O-])O
Status: approved, chemically balanced.

Enzymes curated in Swiss-Prot (1 proteins, 1 organisms):
- Solanum habrochaites (Wild tomato) (Lycopersicon hirsutum): TPS14b, Sesquiterpene synthase 14b (G8H5N1; physiological direction left-to-right; experimental; PMID:21818683)

Literature: PMID:21818683

These participants make up RHEA:68540: (2Z,6Z)-farnesyl diphosphate = (-)-alpha-cedrene + diphosphate
